Reaction: S-Adenosyl-L-methionine + dTDP-3-amino-2,3,6-trideoxy-D-threo-hexopyranos-4-ulose <-> S-Adenosyl-L-homocysteine + dTDP-3-amino-2,3,6-trideoxy-C-methyl-D-erythro-hexopyranos-4-ulose (SABIO-RK)
Pathways: Biosynthesis of nucleotide sugars; Biosynthesis of secondary metabolites; Biosynthesis of vancomycin group antibiotics; Metabolic pathways
KEGG Reaction: R06627